MNXR177777: RXN1A0-6322.c

Reaction: NADH (MNXM10) + FMN (MNXM1364147) + H(+) (MNXM1) + actinorhodin intermediate (MNXM491054) + O2 (MNXM735438) = FMNH2 (MNXM1107623) + actinorhodin (MNXM1371667) + NAD(+) (MNXM8)
Mass and charge balanced.

The same reaction in each source database:
- ModelSEED rxn26497 (RXN1A0-6322.c): NADH + O2 + FMN + H+ + actinorhodin intermediate = NAD + FMNH2 + Actinorhodin
